NSP14 inhibition of SIRT1-NRF2 axis (Human-SARS-COV-2)
Organism: Homo sapiens, Severe acute respiratory syndrome coronavirus 2
Type: Gene Ontology causal activity model
Gene products: HMOX1, NFE2L2, SIRT1, rep

Steps, upstream to downstream:
1. protein sequestering activity, enabled by rep [direct assay: PMID 35732914]
   input: SIRT1 [PMID 35732914]
   occurs in: nucleus [PMID 35732914]
   part of: symbiont-mediated perturbation of host inflammatory response [PMID 35732914]
   directly negatively regulates (-) step 2 (SIRT1 NAD-dependent protein lysine deacetylase activity) [direct assay: PMID 35732914]

2. NAD-dependent protein lysine deacetylase activity, enabled by SIRT1 [direct assay: PMID 20955178]
   occurs in: nucleus [PMID 35732914]
   part of: response to oxidative stress [PMID 35626727]
   is causally upstream of, positive effect (+) step 3 (NFE2L2 DNA-binding transcription factor activity) [direct assay: PMID 35732914]

3. DNA-binding transcription factor activity, enabled by NFE2L2 [direct assay: PMID 20452972]
   input: HMOX1 [PMID 35732914]
   occurs in: nucleus [PMID 15601839]
   part of: positive regulation of transcription by RNA polymerase II [PMID 25190803]
   is causally upstream of, positive effect (+) step 4 (HMOX1 heme oxygenase (decyclizing) activity)

4. heme oxygenase (decyclizing) activity, enabled by HMOX1 [direct assay: PMID 7703255]
   part of: negative regulation of inflammatory response [PMID 11447290]